Rorc: innate immunity interactions
Curated in InnateDB. Organism: Mus musculus.

- Foxp3 interacts with Rorc (physical association; Rorc dna). anti tag coimmunoprecipitation, epithelial cell, embryonic kidney cell line, PMID 18434325; anti tag coimmunoprecipitation, PMID 18368049
- Gfi1 interacts with Rorc (physical association; Rorc dna). chromatin immunoprecipitation assay, natural helper lymphocyte, PMID 24141388
- IL17A interacts with Rorc (physical association; Rorc dna, IL17A dna). chromatin immunoprecipitation assay, epithelial cell, embryonic kidney cell line, PMID 18434325
- Rarb interacts with Rorc (transcriptional regulation; Rorc dna). chromatin immunoprecipitation assay, embryo, PMID 24670648
- Rarg interacts with Rorc (transcriptional regulation; Rorc dna). chromatin immunoprecipitation assay, embryo, PMID 24670648
- Rbpj interacts with Rorc (physical association; Rorc dna). chromatin immunoprecipitation assay, T cell, PMID 19494260
- Rorc interacts with Il17a (physical association; Rorc dna, Il17a dna). electrophoretic mobility shift assay, mature neutrophil, neutrophil, PMID 24362892
- Rorc interacts with Runx1 (transcriptional regulation; Rorc dna). pull down, epithelial cell, embryonic kidney cell line, PMID 21151104
- Rorc interacts with Stat3 (physical association; Rorc dna). chromatin immunoprecipitation assay, T cell, embryonic kidney cell line, PMID 21151104; chromatin immunoprecipitation array, T-helper 17 cell, spleen, PMID 20493732
- Rorc interacts with Tbx21 (transcriptional regulation; Rorc dna). chromatin immunoprecipitation assay, T cell, PMID 21151104
- Rxra interacts with Rorc (transcriptional regulation; Rorc dna). chromatin immunoprecipitation assay, embryo, PMID 24670648